Caption: Figure 10. . Structures of inhibitors of β-catenin/Tcf interaction and their IC50 value (μM). .
Paper: Small-molecule inhibitors of Wnt signaling pathway: towards novel anticancer therapeutics. Shilong Zheng, et al. Future Med Chem. 2015 Dec;7(18):2485-2505. PMC5810846, F10
Pathway figure: Small-molecule inhibitors of Wnt signaling pathway: towards novel anticancer therapeutics
